Curated chemical-gene interactions, Comparative Toxicogenomics Database
Organism: Rattus norvegicus

Interactions in context:
- the compound inhibits the reaction [[Diethylnitrosamine co-treated with 2-Acetylaminofluorene] results in increased expression of GSTP1 mRNA] (PMID 12907702)
- the compound inhibits the reaction [[Diethylnitrosamine co-treated with 2-Acetylaminofluorene] results in increased expression of GSTP1 protein] (PMID 12907702)

Compound: herbal compound 861 (MeSH C476499)
